Organism: Rattus norvegicus
Source: miRTarBase
Content: experimentally tested microRNA to target interactions; genes are those of the organism named

Repressed targets with strong evidence (4):
- Gadd45a (growth arrest and DNA-damage-inducible, alpha): Luciferase reporter assay, Microarray, qRT-PCR, Western blot (site aaauugcacugaaguuuuga); PMID 23227140
- Pdcd4 (programmed cell death 4): Luciferase reporter assay, Western blot; PMID 26791235, 27832626; Luciferase reporter assay, Western blot (site AGUCUUA); PMID 27832626
- Ppp3ca (protein phosphatase 3 catalytic subunit alpha): Luciferase reporter assay, qRT-PCR, Western blot (site AAACUGAAUUAGGCAGUCUUAA); PMID 21186368
- Ppp3cb (protein phosphatase 3 catalytic subunit beta): Luciferase reporter assay, qRT-PCR, Western blot (site GGAUGGAUUAGCAUGGUCUUAA); PMID 21186368

microRNA: rno-miR-499-5p
